an N-acyl-L-amino acid (cpd40068) in ModelSEED biochemistry

formula C3H2NO3R2, charge -1; SMILES *C(=O)N[C@@H](*)C(=O)[O-]

Synonyms: N-acyl-L-alpha-amino acid(1-)

ChEBI 59874

Formed in:
- H2O + an N-acyl-L-alpha-aminoacyl-tRNA <=> H+ + an N-acyl-L-amino acid + a tRNA (rxn53702)
Consumed in:
- H2O + H+ + an N-acyl-L-amino acid <=> L-Amino acid + a carboxylate (rxn48993)